Pathway figure: Enantiospecific Total Synthesis of the Important Biogenetic Intermediates Along the Ajmaline Pathway, (+)-Polyneuridine and (+)-Polyneuridine Aldehyde, as well as 16-Epi-Vellosimine and Macusine A
Paper: Enantiospecific Total Synthesis of the Important Biogenetic Intermediates Along the Ajmaline Pathway, (+)-Polyneuridine and (+)-Polyneuridine Aldehyde, as well as 16-Epi-Vellosimine and Macusine A. Wenyuan Yin, et al. J Org Chem. ;75(10):3339-3349. PMC3188852, F2

Caption: In this regard, the E-ethylidene ketone 10 had been synthesized in enantiospecific fashion in five steps from D-(+)-tryptophan methyl ester 14 () via the asymmetric Pictect-Spengler reaction, Dieckmann cyclization, and palladium mediated cross coupling previously.– In addition, two other palladium-mediated enolate driven cross-coupling processes have been employed to provide ketone 10, as well as a copper-mediated method to generate related ketones (See below). This synthetic strategy was an efficient way to provide pentacyclic ketone 10 on gram scale. With the advantage of this method, attention turned to the synthesis of the Na-H axial aldehyde at C-16 in order to construct the two desired aldehydes 6 and 7 in an enantiospecific fashion.
